Target: CDYL
Organism: Homo sapiens
Identifier: Q9Y232
Protein name: Chromodomain Y-like protein

Regulation collected from pathway and interaction resources:
1. EHMT2 (Histone-lysine N-methyltransferase EHMT2) acts on CDYL [HINT, dbPTM; PMID 19061646, 21258344, 33961781, 18438403]
2. AR (Androgen receptor) regulates transcription of CDYL [HTRIdb; PMID 20610535]
3. hsa-miR-1180-3p targets the mRNA of CDYL [miRTarBase; PMID 32321304]
4. hsa-miR-141-3p targets the mRNA of CDYL [miRTarBase; PMID 21867514]
5. Methylation at Lys135 by EHMT2 [dbPTM; PMID 18438403]
6. Binding partners, no direction known: CBX1 [HINT, SPIKE; PMID 16415788, 35271311]; H3C3 [DOMINO, IntAct, Lit-BM-17, SPIKE; PMID 16415788, 19808672]; HDAC1 [HINT, HPRD; PMID 12947414, 23752268, 33961781]; HDAC2 [HINT, HPRD; PMID 21258344, 23752268, 35271311, 12947414]

Intercellular roles and location: intracellular, transmembrane